Butanoate metabolism in Plasmodium vivax Sal-1
Subsystem of iAM_Pv461, a genome-scale metabolic model of Plasmodium vivax Sal-1. It holds 1 reaction.
The model file names no subsystems; reactions are grouped by the subsystem or pathway that their identifiers have in BiGG, VMH, KEGG or MetaCyc, so a group may be only a fragment of its pathway.

reaction | equation | compartment | EC | gene rule | PMID
HCO3 equilibration reaction | CO2 + H2O ⇌ H+ + Bicarbonate | cytosol | 4.2.1.1 | - | -